# Hydrogenase-4 transcriptional activator (hyfR, b2491, UniProt P71229)

Organism: Escherichia coli K-12 MG1655
General function: regulation of DNA-templated transcription, initiation
Specific function: Required for induction of expression of the hydrogenase-4 structural genes.

## Gene Ontology
Function: ATP binding; DNA binding; DNA-templated transcription, initiation; intracellular; phosphorelay response regulator activity; phosphorelay signal transduction system; regulation of DNA-templated transcription, initiation; sequence-specific DNA binding; sequence-specific DNA binding transcription factor activity; transcription regulatory region DNA binding